EC 1.1.1.41: isocitrate dehydrogenase (NAD+) (BRENDA) (part 4 of 6)

Protein in Bos taurus: studied in [Plaut 1963, Silinski 1974, Willson 1980, Willson 1981, Gabriel 1981, Gabriel 1984a, Gabriel 1985a, Gabriel 1985b, Gabriel 1984b]
Natural substrates and products in Bos taurus: isocitrate + NAD+ -> 2-oxoglutarate + CO2 + NADH + H+ [Plaut 1963, Silinski 1974, Willson 1980, Willson 1981, Gabriel 1981, Gabriel 1984a, Gabriel 1985a, Gabriel 1985b, Gabriel 1984b]
Cofactors in Bos taurus: NAD+ [Plaut 1963, Silinski 1974, Willson 1980, Willson 1981, Gabriel 1981, Gabriel 1984a, Gabriel 1985a, Gabriel 1985b, Gabriel 1984b]
Metals and ions in Bos taurus: Mg2+ [Plaut 1963, Willson 1981]; Mn2+ (requires divalent cations) [Plaut 1963]; Ca2+ (less effective than Mn2+ or Mg2+) [Willson 1981]; Co2+ (less effective than Mg2+ or Mn2+) [Willson 1981]; Ca2+ [Gabriel 1984a]
Inhibitors (-) in Bos taurus: ATP [Plaut 1963, Willson 1981, Gabriel 1985a]; CN- [Plaut 1963]; molybdate [Plaut 1963]; N3- [Plaut 1963]; p-hydroxymercuribenzoate [Plaut 1963]; thiocyanate [Plaut 1963]; bilirubin [Gabriel 1981]; Chicago sky blue [Gabriel 1981]; Congo red [Gabriel 1981]; fluorescein (halogenated derivatives) [Gabriel 1981]; Sulfobromophthalein [Gabriel 1981]; NADH [Gabriel 1984a, Gabriel 1985a]; NADPH [Gabriel 1984a, Gabriel 1985a, Gabriel 1985b]; 2-hydroxyethylamine-N,N-diacetate [Gabriel 1985b]; 2-Oxopropane-1,1,3-tricarboxylate (only in presence of ADP) [Gabriel 1985b]; EDTA [Gabriel 1985b]; EGTA [Gabriel 1985b]; nitrilotriacetate [Gabriel 1985b]
KM in Bos taurus: 0.45 mM for D,L-isocitrate [Plaut 1963]; 0.06-0.09 mM for NAD+ [Gabriel 1981]
Localisation in Bos taurus: mitochondrion [Plaut 1963, Gabriel 1984a]
Source tissue in Bos taurus: heart [Plaut 1963, Silinski 1974, Gabriel 1981, Gabriel 1984a, Gabriel 1985b]; brain [Willson 1980, Willson 1981]
pH optimum in Bos taurus: 6.5 [Plaut 1963]; 8.4 [Willson 1980]
pH range in Bos taurus: 5.5-8.6 [Silinski 1974]; 6-8.5 [Willson 1980]
Temperature optimum in Bos taurus: 22 °C [Silinski 1974]; 25 °C [Willson 1980, Willson 1981]
Temperature range in Bos taurus: 12-37 °C [Silinski 1974]
pH stability in Bos taurus: 5.5-8.5 [Willson 1980]
Storage in Bos taurus: -90°C, no loss of activity after 6 weeks [Silinski 1974]

Protein in Zymomonas mobilis: ssp. mobiliss [Wang 2012]
Natural substrates and products in Zymomonas mobilis: isocitrate + NAD+ -> 2-oxoglutarate + CO2 + NADH + H+ [Wang 2012]
Substrates and products in Zymomonas mobilis: isocitrate + NAD+ -> 2-oxoglutarate + CO2 + NADH + H+ (poor performance of the recombinant ZmIDH in decarboxylation) [Wang 2012]; isocitrate + NADP+ -> 2-oxoglutarate + CO2 + NADPH + H+ (poor performance of the recombinant ZmIDH in decarboxylation) [Wang 2012]
Cofactors in Zymomonas mobilis: NAD+ (ZmIDH displays a 165fold (kcat/Km) preference for NAD+ over NADP+ with Mg2+, and 142fold with Mn2+) [Wang 2012]; NADP+ (ZmIDH displays a 165fold (kcat/Km) preference for NAD+ over NADP+ with Mg2+, and 142fold with Mn2+) [Wang 2012]
Metals and ions in Zymomonas mobilis: Co2+ (activates, 42.5% activity compared to Mn2+) [Wang 2012]; Mg2+ (activates, 78% activity compared to Mn2+) [Wang 2012]; Mn2+ (activates, best cation) [Wang 2012]; the recombinant ZmIDH activity is completely dependent on the divalent cation and Mn2+ is the most effective cation [Wang 2012]
Inhibitors (-) in Zymomonas mobilis: Ca2+ [Wang 2012]; Co2+ [Wang 2012]; Cu2+ (complete inhibition) [Wang 2012]; Ni2+ [Wang 2012]; Zn2+ (complete inhibition) [Wang 2012]
KM in Zymomonas mobilis: 0.245 mM for NAD+ (pH 7.5, 37°C, with Mn2+, recombinant enzyme) [Wang 2012]; 0.312 mM for NAD+ (pH 7.5, 37°C, with Mg2+, recombinant enzyme) [Wang 2012]; 7.7 mM for NADP+ (pH 7.5, 37°C, with Mn2+, recombinant enzyme) [Wang 2012]; 8.2 mM for NADP+ (pH 7.5, 37°C, with Mg2+, recombinant enzyme) [Wang 2012]
kcat in Zymomonas mobilis: 14 s-1 for NADP+ (pH 7.5, 37°C, with Mg2+, recombinant enzyme) [Wang 2012]; 25 s-1 for NADP+ (pH 7.5, 37°C, with Mn2+, recombinant enzyme) [Wang 2012]; 88 s-1 for NAD+ (pH 7.5, 37°C, with Mg2+, recombinant enzyme) [Wang 2012]; 112 s-1 for NAD+ (pH 7.5, 37°C, with Mn2+, recombinant enzyme) [Wang 2012]
kcat/KM in Zymomonas mobilis: 0.000002 mM-1 s-1 for NADP+ (pH 7.5, 37°C, with Mg2+, recombinant enzyme) [Wang 2012]; 0.000003 mM-1 s-1 for NADP+ (pH 7.5, 37°C, with Mn2+, recombinant enzyme) [Wang 2012]; 0.0003 mM-1 s-1 for NAD+ (pH 7.5, 37°C, with Mg2+, recombinant enzyme) [Wang 2012]; 0.0005 mM-1 s-1 for NAD+ (pH 7.5, 37°C, with Mn2+, recombinant enzyme) [Wang 2012]
Function in Zymomonas mobilis: evolution (the recombinant ZmIDH is mainly NAD+-dependent and its catalytic efficiency (kcat/Km) is relative low when compared to the prokaryotic NADP+-IDHs) [Wang 2012]
Subunits in Zymomonas mobilis: dimer (2 * 46000, recombinant His6-tagged enzyme, SDS-PAGE) [Wang 2012]
Molecular weight in Zymomonas mobilis: 46000 Da (2 * 46000, recombinant His6-tagged enzyme, SDS-PAGE) [Wang 2012]; 74000 Da (recombinant His6-tagged enzyme, gel filtration) [Wang 2012]
pH optimum in Zymomonas mobilis: 8 (with Mn2+) [Wang 2012]; 8.5 (with Mg2+) [Wang 2012]
pH range in Zymomonas mobilis: 6.5-10 (activity range, profile overview) [Wang 2012]
Temperature optimum in Zymomonas mobilis: 55 °C [Wang 2012]
Temperature range in Zymomonas mobilis: 25-60 °C (and above, activity range, profile overview) [Wang 2012]
Thermal stability in Zymomonas mobilis: 40 °C (purified recombinant His-tagged enzyme, rapid inactivation above) [Wang 2012]
Cloning in Zymomonas mobilis: gene idh, DNA and amino acid sequence determination and analysis, sequence comparisons, expression of His6-tagged enzyme in Escherichia coli strain BL21 (DE3) [Wang 2012]
Purification in Zymomonas mobilis: recombinant His6-tagged enzyme from Escherichia coli strain BL21 (DE3) [Wang 2012]
Names used in Zymomonas mobilis: IDH [Wang 2012]

Protein in Campylobacter sp.: J4X756 [Wang 2015]
Natural substrates and products in Campylobacter sp.: isocitrate + NAD+ -> 2-oxoglutarate + CO2 + NADH + H+ [Wang 2015]
Substrates and products in Campylobacter sp.: isocitrate + NADP+ -> 2-oxoglutarate + CO2 + NADPH + H+ (very low activity) [Wang 2015]
Cofactors in Campylobacter sp.: NAD+ (specific for, the enzyme displays 61fold preference for NAD+ over NADP+. Putative coenzyme discriminating amino acids residues are Leu584 and Asp595 in CaIDH) [Wang 2015]
Metals and ions in Campylobacter sp.: Co2+ (activates, 35.5% activity compared to Mg2+ for CaIDH) [Wang 2015]; Mg2+ (activates, 78.3% activity compared to Mg2+ for CaIDH) [Wang 2015]; Mn2+ (activates, Mn2+ is the most favorable cation for CaIDH) [Wang 2015]; divalent cations are required for activity, low or poor activation by Rb+, Ni2+, K+, Na+, and Li+ [Wang 2015]
Inhibitors (-) in Campylobacter sp.: Ca2+ (complete inhibition at 2 mM) [Wang 2015]; Cu2+ (complete inhibition at 2 mM) [Wang 2015]; Zn2+ (complete inhibition at 2 mM) [Wang 2015]
KM in Campylobacter sp.: 0.0114 mM for NADP+ (pH 75, 25°C, recombinant His6-tagged mutant L584H/D595R) [Wang 2015]; 0.0289 mM for NAD+ (pH 75, 25°C, recombinant His6-tagged enzyme) [Wang 2015]; 0.493 mM for NAD+ (pH 75, 25°C, recombinant His6-tagged mutant L584H/D595R) [Wang 2015]; 0.513 mM for NADP+ (pH 75, 25°C, recombinant His6-tagged enzyme) [Wang 2015]
kcat in Campylobacter sp.: 1.9 s-1 for NADP+ (pH 75, 25°C, recombinant His6-tagged enzyme) [Wang 2015]; 4.2 s-1 for NADP+ (pH 75, 25°C, recombinant His6-tagged mutant L584H/D595R) [Wang 2015]; 7 s-1 for NAD+ (pH 75, 25°C, recombinant His6-tagged enzyme) [Wang 2015]; 9.5 s-1 for NAD+ (pH 75, 25°C, recombinant His6-tagged mutant L584H/D595R) [Wang 2015]
kcat/KM in Campylobacter sp.: 4 mM-1 s-1 for NADP+ (pH 75, 25°C, recombinant His6-tagged enzyme) [Wang 2015]; 19.3 mM-1 s-1 for NAD+ (pH 75, 25°C, recombinant His6-tagged mutant L584H/D595R) [Wang 2015]; 242 mM-1 s-1 for NAD+ (pH 75, 25°C, recombinant His6-tagged enzyme) [Wang 2015]; 368 mM-1 s-1 for NADP+ (pH 75, 25°C, recombinant His6-tagged mutant L584H/D595R) [Wang 2015]
Specific activity in Campylobacter sp.: 8.7 µmol/min/mg (purified recombinant His6-tagged enzyme, pH 7.5, 25°C, with NADP+) [Wang 2015]; 53.2 µmol/min/mg (purified recombinant His6-tagged enzyme, pH 7.5, 25°C, with NAD+) [Wang 2015]
Function in Campylobacter sp.: evolution (evolutionary relationships of IDHs, overview. The enzyme belongs to the IDH enzyme family and the subclade of monomeric enzymes) [Wang 2015]; metabolism (NAD-IDH is a key enzyme in the tricarboxylic acid cycle. It catalyzes the oxidative decarboxylation of isocitrate to 2-oxoglutarate and CO2, which is accompanied by the reduction of NAD+ to NADH. The IDH reaction provides organisms with not only energy but also biosynthetic precursors, such as 2-oxoglutarate, for metabolism) [Wang 2015]
Variants in Campylobacter sp.: L584H/D595R (site-directed mutagenesis, the coenzyme specificity of the mutant CaIDH H584/R595 is completely reversed from NAD+ to NADP+) [Wang 2015]
Subunits in Campylobacter sp.: monomer (1 * 80000, recombinant His6-tagged enzyme, SDS-PAGE) [Wang 2015]
Molecular weight in Campylobacter sp.: 80000 Da [Wang 2015]; 81000 Da (recombinant His6-tagged enzyme, gel filtration) [Wang 2015]
pH optimum in Campylobacter sp.: 7.5 (with Mn2+) [Wang 2015]; 8 (with Mg2+) [Wang 2015]
Temperature optimum in Campylobacter sp.: 40 °C (with Mn2+) [Wang 2015]; 45 °C (with Mg2+) [Wang 2015]
Thermal stability in Campylobacter sp.: 40-55 °C (recombinant CaIDH retains the majority of the activity below 45°C, its activity drops rapidly as the temperature is raised. Incubation at 55°C for 20 min causes a 55% or 75% loss of activity in the presence of Mg2+ or Mn2+, respectively) [Wang 2015]
Cloning in Campylobacter sp.: gene HMPREF1139_0890, sequence comparisons and phylogenetic analysis, recombinant overexpression of wild-type and mutant His6-tagged enzymes in Escherichia coli [Wang 2015]
Purification in Campylobacter sp.: recombinant wild-type and mutant His6-tagged enzymes from Escherichia coli [Wang 2015]
Names used in Campylobacter sp.: CaIDH [Wang 2015]; monomeric NAD-IDH [Wang 2015]

Protein in Congregibacter litoralis: KT71_12905 (A4ADB8) [Wu 2015]
Natural substrates and products in Congregibacter litoralis: isocitrate + NAD+ -> 2-oxoglutarate + CO2 + NADH + H+ [Wu 2015]
Substrates and products in Congregibacter litoralis: isocitrate + NADP+ -> 2-oxoglutarate + CO2 + NADPH + H+ (activity with enzyme mutant D487R/L488H, not the wild-type enzyme) [Wu 2015]
Cofactors in Congregibacter litoralis: NAD+ (the recombinant enzyme is NAD+-specific and shows no detectable activity with NADP+) [Wu 2015]
Metals and ions in Congregibacter litoralis: Co2+ (activates, 38.3% activity compared to Mn2+) [Wu 2015]; Mg2+ (activates, 45.7% activity compared to Mn2+) [Wu 2015]; Mn2+ (most effectivly activating cation) [Wu 2015]; enzyme ClIDH is dependent on divalent cations, the most effective being Mn2+. Poor activation by Ca2+, Zn2+, Ni2+, K+, Na+, Rb+, and Li+. No activation by Cu2+ [Wu 2015]
KM in Congregibacter litoralis: 0.157 mM for NADP+ (mutant D487R/L488H, with Mn2+, pH 7.5, 35°C) [Wu 2015]; 0.263 mM for NAD+ (wild-type enzyme, with Mg2+, pH 7.5, 35°C) [Wu 2015]; 0.309 mM for NAD+ (wild-type enzyme, with Mn2+, pH 7.5, 35°C) [Wu 2015]; 0.664 mM for NAD+ (mutant D487R/L488H, with Mn2+, pH 7.5, 35°C) [Wu 2015]
kcat in Congregibacter litoralis: 9.7 s-1 for NAD+ (mutant D487R/L488H, with Mn2+, pH 7.5, 35°C) [Wu 2015]; 36.7 s-1 for NAD+ (wild-type enzyme, with Mg2+, pH 7.5, 35°C) [Wu 2015]; 55.1 s-1 for NADP+ (mutant D487R/L488H, with Mn2+, pH 7.5, 35°C) [Wu 2015]; 84.7 s-1 for NAD+ (wild-type enzyme, with Mn2+, pH 7.5, 35°C) [Wu 2015]
kcat/KM in Congregibacter litoralis: 15 mM-1 s-1 for NAD+ (mutant D487R/L488H, with Mn2+, pH 7.5, 35°C) [Wu 2015]; 140 mM-1 s-1 for NAD+ (wild-type enzyme, with Mg2+, pH 7.5, 35°C) [Wu 2015]; 270 mM-1 s-1 for NAD+ (wild-type enzyme, with Mn2+, pH 7.5, 35°C) [Wu 2015]; 350 mM-1 s-1 for NADP+ (mutant D487R/L488H, with Mn2+, pH 7.5, 35°C) [Wu 2015]
Function in Congregibacter litoralis: evolution (phylogenetic analyses divide the IDH protein family into two subgroups: types I and II. Based on cofactor usage, IDHs are either NAD+-specific (NAD-IDH) or NADP+-specific (NADP-IDH). NADP-IDH evolved from NAD-IDH. Type I IDHs include NAD-IDHs and NADP-IDHs. Type II NAD-IDHs is identified from the marine bacterium Congregibacter litoralis KT71, i.e ClIDH. Evolutionary relationships between 151 IDHs from different organisms, overview) [Wu 2015]
Variants in Congregibacter litoralis: D487R/L488H (site-directed mutagenesis, the coenzyme specificity of a the ClIDH mutant is altered compared to the wild-type enzyme, and the preference of the mutant for NADP+ is approximately 24fold higher than that for NAD+, suggesting that ClIDH is an NAD+-specific ancestral enzyme in the type II IDH subgroup) [Wu 2015]
Subunits in Congregibacter litoralis: homohexamer (6 * 64000, recombinant His6-tagged enzyme, SDS-PAGE) [Wu 2015]
Molecular weight in Congregibacter litoralis: 64000 Da [Wu 2015]; 390000 Da (recombinant His6-tagged enzyme, gel filtration and analytical ultracentrifugation) [Wu 2015]
pH optimum in Congregibacter litoralis: 7.5 [Wu 2015]
Temperature optimum in Congregibacter litoralis: 35 °C [Wu 2015]
Temperature range in Congregibacter litoralis: 20-32 °C (activity range, profile overview) [Wu 2015]
Thermal stability in Congregibacter litoralis: 33 °C (purified recombinant enzyme, 20 min, loss of 50% activity) [Wu 2015]; 38 °C (purified recombinant enzyme, 20 min, loss of over 90% activity) [Wu 2015]
Cloning in Congregibacter litoralis: gene KT71_12905, DNA and amino acid sequence determination and analysis, sequence comparisons,, phylogenetic analysis and tree, recombinant expression of His6-tagged wild-type and mutant enzymes in Escherichia coli strain Rosetta (DE3) [Wu 2015]
Purification in Congregibacter litoralis: recombinant His6-tagged wild-type and mutant enzymes from Escherichia coli strain Rosetta (DE3) by metal affinity chromatography [Wu 2015]
Names used in Congregibacter litoralis: type II NAD+-specific isocitrate dehydrogenase [Wu 2015]

Protein in Methylobacillus flagellatus: studied in [Romkina 2017]
Natural substrates and products in Methylobacillus flagellatus: isocitrate + NAD+ <=> 2-oxoglutarate + CO2 + NADH + H+ [Romkina 2017]
Substrates and products in Methylobacillus flagellatus: isocitrate + APAD+ <=> 2-oxoglutarate + CO2 + APADH (55% activity compared to NAD+) [Romkina 2017]; isocitrate + NAD+ <=> 2-oxoglutarate + CO2 + NADH + H+ (100% activity) [Romkina 2017]; isocitrate + NHD+ <=> 2-oxoglutarate + CO2 + NHDH (4.0% activity compared to NAD+) [Romkina 2017]
Cofactors in Methylobacillus flagellatus: NAD+ (the catalytic efficiency for NAD+ is 5times higher for NAD+ than for NADP+) [Romkina 2017]
Metals and ions in Methylobacillus flagellatus: Mg2+ (Mg2+ can act as a significant substitute by providing up to 58-75% of the enzyme's maximal activity) [Romkina 2017]; Mn2+ (Mn2+ enhances the activity the most effectively) [Romkina 2017]
Inhibitors (-) in Methylobacillus flagellatus: Ca2+ (complete inhibition at 2 mM (pH 6.0)) [Romkina 2017]; Cu2+ (complete inhibition at 2 mM (pH 6.0)) [Romkina 2017]; the enzyme is unaffected by the addition of 5 mM L-glutamate, L-glutamine, 2-oxoglutarate, oxaloacetate, cis-aconitate, citrate, pyruvate, malate, fumarate, succinate, CoA, AcCoA, NADH, and NADPH or 2 mM ADP and AMP [Romkina 2017]; Zn2+ (NAD+-linked activity at pH 8.5 is strongly inhibited by Zn2+ but partially restored at pH 6.0) [Romkina 2017]
KM in Methylobacillus flagellatus: 0.009 mM for isocitrate (at pH 8.5 and 42°C) [Romkina 2017]; 0.113 mM for NAD+ (at pH 8.5 and 42°C) [Romkina 2017]
kcat in Methylobacillus flagellatus: 166 s-1 for NAD+ (at pH 8.5 and 42°C) [Romkina 2017]
kcat/KM in Methylobacillus flagellatus: 1500 mM-1 s-1 for NAD+ (at pH 8.5 and 42°C) [Romkina 2017]
Subunits in Methylobacillus flagellatus: homodimer (2 * 45000, SDS-PAGE) [Romkina 2017]; homodimer (2 * 44600, calculated from amino acid sequence) [Romkina 2017]
Molecular weight in Methylobacillus flagellatus: 83600 Da (gel filtration) [Romkina 2017]
pH optimum in Methylobacillus flagellatus: 8.5 [Romkina 2017]
Temperature optimum in Methylobacillus flagellatus: 60 °C [Romkina 2017]
pI in Methylobacillus flagellatus: 5.5 (isoelectric focusing) [Romkina 2017]; 5.9 (calculated from amino acid sequence) [Romkina 2017]
Thermal stability in Methylobacillus flagellatus: 50-75 °C (the enzyme retains full activity at 50°C and loses ca. 50% of its activity after 1 h of incubation at 75°C) [Romkina 2017]
Cloning in Methylobacillus flagellatus: expressed in Escherichia coli BL21(DE3) cells [Romkina 2017]
Purification in Methylobacillus flagellatus: Ni-NTA affinity resin column chromatography [Romkina 2017]
Names used in Methylobacillus flagellatus: IDH [Romkina 2017]; NAD+-specific IDH [Romkina 2017]

Protein in Acidithiobacillus thiooxidans: icd (Q8GAX0) [Inoue 2002]; studied in [Imada 2008]
Natural substrates and products in Acidithiobacillus thiooxidans: isocitrate + NAD+ -> 2-oxoglutarate + CO2 + NADH + H+ [Inoue 2002]
Substrates and products in Acidithiobacillus thiooxidans: isocitrate + NADP+ <=> 2-oxoglutarate + CO2 + NADPH + H+ [Inoue 2002]
Cofactors in Acidithiobacillus thiooxidans: NAD+ (highly preferred cofactor, 78fold higher activity than with NADP+) [Inoue 2002]; NADP+ (78fold lower activity than with NAD+) [Inoue 2002]
Metals and ions in Acidithiobacillus thiooxidans: Mg2+ [Inoue 2002]
KM in Acidithiobacillus thiooxidans: kinetic properties of the native and the recombinant enzyme are similar [Inoue 2002]; 0.18 mM for NAD+ (pH 9.0, 30°C, native enzyme) [Inoue 2002]; 6.57 mM for NADP+ (pH 9.0, 30°C, native enzyme) [Inoue 2002]
kcat in Acidithiobacillus thiooxidans: 21.3 s-1 for NADP+ (pH 9.0, 30°C, native enzyme) [Inoue 2002]; 45.1 s-1 for NAD+ (pH 9.0, 30°C, native enzyme) [Inoue 2002]
Specific activity in Acidithiobacillus thiooxidans: 120 µmol/min/mg (purified native enzyme) [Inoue 2002]
Subunits in Acidithiobacillus thiooxidans: dimer (2 * 45000, SDS-PAGE) [Inoue 2002]
Molecular weight in Acidithiobacillus thiooxidans: 45000 Da (2 * 45000, SDS-PAGE) [Inoue 2002]; 90000 Da (gel filtration and native PAGE) [Inoue 2002]
pH optimum in Acidithiobacillus thiooxidans: 8.5 [Inoue 2002]
pH range in Acidithiobacillus thiooxidans: 6-10.2 [Inoue 2002]
Temperature optimum in Acidithiobacillus thiooxidans: 30 °C (assay at) [Inoue 2002]
Thermal stability in Acidithiobacillus thiooxidans: 55 °C (stable up to) [Inoue 2002]; 70 °C (inactivation after 30 min) [Inoue 2002]
Crystal structure in Acidithiobacillus thiooxidans: recombinant isocitrate dehydrogenase complexed with NAD+ and citrate solved to a resolution of 1.9 A, hanging drop vapor diffusion method [Imada 2008]
Cloning in Acidithiobacillus thiooxidans: gene icd, DNA and amino acid sequence determination and analysis, expression in enzyme-deficient Escherichia coli strain EB106 [Inoue 2002]
Purification in Acidithiobacillus thiooxidans: multi-step purification of the native enzyme, 520fold to homogeneity, partial purification of the recombinant enzyme from Escherichia coli [Inoue 2002]
Names used in Acidithiobacillus thiooxidans: ICDH [Inoue 2002]; NAD+-dependent isocitrate dehydrogenase [Inoue 2002, Imada 2008]

Protein in Yarrowia lipolytica: citrate-overproducing yeast, strain BKM Y-2373 [Morgunov 2004]
Natural substrates and products in Yarrowia lipolytica: isocitrate + NAD+ -> 2-oxoglutarate + CO2 + NADH + H+ [Morgunov 2004]; enzyme is involved in tricarboxylic acid cycle and plays a key role in the regulation of biosynthesis of citrate and isocitrate, yeast is overproducing citrate under nitrogen deficiency in presence of glucose [Morgunov 2004]
Cofactors in Yarrowia lipolytica: NAD+ [Morgunov 2004]
Metals and ions in Yarrowia lipolytica: Mg2+ [Morgunov 2004]
Activators (+) in Yarrowia lipolytica: AMP [Morgunov 2004]
Inhibitors (-) in Yarrowia lipolytica: glyoxylate (slight inhibition) [Morgunov 2004]; NADH (complete inhibition at 0.2 mM, competitive) [Morgunov 2004]; oxaloacetate (slight inhibition) [Morgunov 2004]
Ki in Yarrowia lipolytica: 0.063 mM for NADH (pH 7.4, 25°C) [Morgunov 2004]
KM in Yarrowia lipolytica: 0.136 mM for NAD+ (pH 7.4, 25°C) [Morgunov 2004]; 0.581 mM for isocitrate (pH 7.4, 25°C) [Morgunov 2004]
Specific activity in Yarrowia lipolytica: 0.15 µmol/min/mg (enzyme extract of cells in exponential growth phase) [Morgunov 2004]; 0.16 µmol/min/mg (enzyme extract of cells in stationary growth phase) [Morgunov 2004]; 0.17 µmol/min/mg (enzyme extract of cells in growth phase with acid synthesis) [Morgunov 2004]; 22 µmol/min/mg (purified enzyme) [Morgunov 2004]
Subunits in Yarrowia lipolytica: octamer (8 * 52000, SDS-PAGE) [Morgunov 2004]
Molecular weight in Yarrowia lipolytica: 52000 Da (8 * 52000, SDS-PAGE) [Morgunov 2004]; 412000 Da (gel filtration) [Morgunov 2004]
pH optimum in Yarrowia lipolytica: 7.4 [Morgunov 2004]
Temperature optimum in Yarrowia lipolytica: 25 °C (assay at) [Morgunov 2004]
Stability in Yarrowia lipolytica: 20% glycerol stabilizes during storage [Morgunov 2004]
Purification in Yarrowia lipolytica: 129fold to homogeneity by ammonium sulfate fractionation, hydrophobic chromatography on an octyl resin, and gel filtration [Morgunov 2004]
Names used in Yarrowia lipolytica: NAD+-dependent isocitrate dehydrogenase [Morgunov 2004]

Protein in Rattus norvegicus: studied in [Plaut 1963, Rutter 1988]; Idh3a (Q99NA5) [Yang 2014]
Natural substrates and products in Rattus norvegicus: isocitrate + NAD+ -> 2-oxoglutarate + CO2 + NADH + H+ [Plaut 1963, Rutter 1988, Yang 2014]
Cofactors in Rattus norvegicus: NAD+ [Plaut 1963, Rutter 1988, Yang 2014]
Function in Rattus norvegicus: malfunction (overexpression of IDH3alpha increases the phosphorylation level of Akt (protein kinase B) and neutralizes the cellular toxicity induced by aflatoxin B1 (AFB1) or H2O2 and apoptosis induced by AFB1, while the reduced expression of IDH3alpha by siRNA decreases the phosphorylation, indicating that IDH3alpha plays important roles in the oxidative stress-induced PI3K/Akt pathway. AFB1 treatment can increase the expression of IDH3alpha, and the activated PI3K/Aktpathway by IDH3alpha eventually neutralizes the apoptosis induced by AFB1) [Yang 2014]; physiological function (IDH3alpha increases the phosphorylation level and activation of Akt (protein kinase B)) [Yang 2014]
Expression in Rattus norvegicus: up-regulated (aflatoxin B1, AFB1, upregulates the enzyme in vivo and in vitro, in cells and in the process of AFB1-induced liver lesion) [Yang 2014]
Localisation in Rattus norvegicus: mitochondrion [Plaut 1963, Rutter 1988, Yang 2014]
Source tissue in Rattus norvegicus: heart [Plaut 1963, Rutter 1988, Yang 2014]; brain [Yang 2014]; kidney [Yang 2014]; liver [Yang 2014]; lung [Yang 2014]; ubiquitous tissue specific expression of isocitrate dehydrogenase 3alpha subunit [Yang 2014]; skeletal muscle [Yang 2014]; small intestine [Yang 2014]; spleen [Yang 2014]
Variants in Rattus norvegicus: enzyme overexpression, or enzyme downregulation by siRNA [Yang 2014]
Temperature optimum in Rattus norvegicus: 30 °C [Rutter 1988]
Cloning in Rattus norvegicus: IDH3alpha, DNA and amino acid sequence analysis and comparison [Yang 2014]
Names used in Rattus norvegicus: IDH3alpha [Yang 2014]; isocitrate dehydrogenase 3alpha subunit [Yang 2014]; NAD+-dependent isocitrate dehydrogenase 3 [Yang 2014]

Protein in Sus scrofa: studied in [Cohen 1974, Ramachandran 1978, Ehrlich 1981, Huang 1997]
Natural substrates and products in Sus scrofa: isocitrate + NAD+ -> 2-oxoglutarate + CO2 + NADH + H+ [Cohen 1974, Ramachandran 1978, Ehrlich 1981, Huang 1997]
Substrates and products in Sus scrofa: 8-(4-bromo-2,3-dioxobutylthio)-NAD+ + isocitrate -> 2-oxoglutarate + CO2 + 8-(4-bromo-2,3-dioxobutylthio)-NADH [Huang 1997]
Cofactors in Sus scrofa: NAD+ [Cohen 1974, Ramachandran 1978, Ehrlich 1981, Huang 1997]
Metals and ions in Sus scrofa: Co2+ (less effective than Mg2+ or Mn2+) [Cohen 1974]; Mg2+ (required, active substrate is Mg-DL-isocitrate chelate) [Cohen 1974]; Mn2+ (requires divalent cations) [Cohen 1974]; Zn2+ (less effective than Mn2+ or Mg2+) [Cohen 1974]; Mg2+ [Huang 1997]; Mn2+ [Huang 1997]
Activators (+) in Sus scrofa: ADP [Huang 1997]
Specific activity in Sus scrofa: 27-31 µmol/min/mg [Ramachandran 1978]
Source tissue in Sus scrofa: heart [Cohen 1974, Ramachandran 1978, Ehrlich 1981, Huang 1997]
Post-translational modification in Sus scrofa: glycoprotein [Ramachandran 1978]
Subunits in Sus scrofa: dimer (alphabeta, 1 * 39000 + 1 * 41000, SDS-PAGE) [Ramachandran 1978]; tetramer (alpha2betagamma, 4 * 39000-41000, SDS-PAGE) [Ehrlich 1981, Huang 1997]
Molecular weight in Sus scrofa: 39000 Da (alphabeta, 1 * 39000 + 1 * 41000, SDS-PAGE) [Ramachandran 1978]; 41000 Da (alphabeta, 1 * 39000 + 1 * 41000, SDS-PAGE) [Ramachandran 1978]; 300000-340000 Da (gel filtration) [Ramachandran 1978]; 224000 Da (ultracentrifugation) [Ehrlich 1981]; 245000 Da (sedimentation equilibrium analysis) [Ehrlich 1981]
pH range in Sus scrofa: 6-8 [Cohen 1974]
Storage in Sus scrofa: -90°C, no loss of activity after 6 weeks [Cohen 1974]

Protein in Rhodotorula toruloides: studied in [Evans 1985]; G1APK2, G1APK3 (G1APK2: gene RtIDH1; gene RtIDH1; G1APK3: gene RtIDH2; gene RtIDH2) [Yang 2012]
Natural substrates and products in Rhodotorula toruloides: isocitrate + NAD+ -> 2-oxoglutarate + CO2 + NADH + H+ [Evans 1985, Yang 2012]
Cofactors in Rhodotorula toruloides: NAD+ [Evans 1985]; NAD+ (dependent on) [Yang 2012]
Inhibitors (-) in Rhodotorula toruloides: 2-oxoglutarate [Evans 1985]; ATP [Evans 1985]; citrate [Evans 1985]; L-glutamate [Evans 1985]; NADH [Evans 1985]; oxaloacetate [Evans 1985]
Specific activity in Rhodotorula toruloides: 7.3 µmol/min/mg [Evans 1985]
Function in Rhodotorula toruloides: metabolism (regulatory controls of key enzymes during microbial lipid accumulation involving the enzyme, overview) [Yang 2012]
Localisation in Rhodotorula toruloides: mitochondrion [Evans 1985, Yang 2012]
Molecular weight in Rhodotorula toruloides: 191800 Da (gel filtration) [Evans 1985]
pH optimum in Rhodotorula toruloides: 7.2-8.2 [Evans 1985]
Thermal stability in Rhodotorula toruloides: full loss in activity in a few hours [Evans 1985]
Cloning in Rhodotorula toruloides: gene RtIDH1, DNA and amino acid sequence determination and analysis, sequence comparison, expression in the Saccharomyces cerevisiae strain BY4741 idhDELTA mutant, RtIdh expression leads to increased intracellular lipid content and extracellular citrate concentration with increasing carbon/nitrogen molar ratio of the media under nitrogen limiting conditions [Yang 2012]; gene RtIDH2, DNA and amino acid sequence determination and analysis, sequence comparison, expression in the Saccharomyces cerevisiae strain BY4741 idhDELTA mutant, RtIdh expression leads to increased intracellular lipid content and extracellular citrate concentration with increasing carbon/nitrogen molar ratio of the media under nitrogen limiting conditions [Yang 2012]
Names used in Rhodotorula toruloides: IDH [Yang 2012]; NAD+-dependent isocitrate dehydrogenase [Yang 2012]; NAD+-specific IDH [Yang 2012]

References:
[Plaut 1963] Plaut, G.W.E. Isocitrate dehydrogenase (1963), The Enzymes, 2nd Ed. (Boyer, P. D. , Lardy, H. , Myrbäck, K. , eds. ), 7, 105-126.
[Cohen 1974] Cohen, P.F.; Colman, R.F. Role of manganous ion in the kinetics of pig-heart NAD-specific isocitrate dehydrogenase (1974), Eur. J. Biochem., 47, 35-45.
[Silinski 1974] Silinski, J.M.; Colman, R.F. The kinetics of NAD-linked isocitrate dehydrogenase from calf heart (1974), Biochim. Biophys. Acta, 370, 1-25.
[Ramachandran 1978] Ramachandran, N.; Colman, R.F. Evidence for the presence of two nonidentical subunits in NAD-dependent isocitrate dehydrogenase of pig heart (1978), Proc. Natl. Acad. Sci. USA, 75, 252-255.
[Willson 1980] Willson, V.J.C.; Tripton, K.F. The effect of pH on the allosteric behaviour of ox-brain NAD+-dependent isocitrate dehydrogenase (1980), Eur. J. Biochem., 109, 411-416.
[Willson 1981] Willson, V.J.C.; Tripton, K.F. The activation of ox-brain NAD+-dependent isocitrate dehydrogenase by magnesium ions (1981), Eur. J. Biochem., 113, 477-483.
[Ehrlich 1981] Ehrlich, R.S.; Hayman, S.; Ramachandran, N.; Colman, R.F. Re-evaluation of molecular weight of pig heart NAD-specific isocitrate dehydrogenase (1981), J. Biol. Chem., 256, 10560-10564.
[Gabriel 1981] Gabriel, J.L.; Plaut, G.W.E. Specific site inhibitors of NAD-specific isocitrate dehydrogenase from bovine heart (1981), J. Biol. Chem., 257, 8021-8029.
[Gabriel 1984a] Gabriel, J.L.; Plaut, G.W.E. Inhibition of bovine heart NAD-specific isocitrate dehydrogenase by reduced pyridine nucleotides: modulation of inhibition by ADP, NAD+, Ca2+, citrate, and isocitrate (1984), Biochemistry, 23, 2773-2778.
[Gabriel 1985a] Gabriel, J.L.; Milner, R.; Plaut, G.W.E. Inhibition and activation of bovine heart NAD-specific isocitrate dehydrogenase by ATP (1985), Arch. Biochem. Biophys., 240, 128-134.
[Gabriel 1985b] Gabriel, J.L.; Plaut, G.W.E. NAD-specific isocitrate dehydrogenase from bovine heart. Interaction with Ca2+ chelators (1985), Biochem. J., 229, 817-822.
[Evans 1985] Evans, C.T.; Ratledge, C. The role of the mitochondrial NAD+:isocitrate dehydrogenase in lipid accumulation by the oleaginous yeast Rhodosporidium toruloides CBS 14 (1985), Can. J. Microbiol., 31, 845-850.
[Rutter 1988] Rutter, G.A.; Denton, R.M. Regulation of NAD+-linked isocitrate dehydrogenase and 2-oxoglutarate dehydrogenase by Ca2+ ions within toluene-permeabilized rat heart mitochondria. Interactions with regulation by adenine nucleotides and NADH/NAD+ ratios [published erratum appears in Biochem J 1988 Aug 1;253(3):935] (1988), Biochem. J., 252, 181-189.
[Gabriel 1984b] Gabriel, J.L.; Plaut, G.W.E. Citrate activation of NAD-specific isocitrate dehydrogenase from bovine heart (1984), J. Biol. Chem., 259, 1622-1628.
[Huang 1997] Huang, Y.C.; Kumar, A.; Colman, R.F. Identification of the subunits and target peptides of pig heart NAD-specific isocitrate dehydrogenase modified by the affinity label 8-(4-bromo-2,3-dioxobutylthio)NAD (1997), Arch. Biochem. Biophys., 348, 207-218.
[Morgunov 2004] Morgunov, I.G.; Solodovnikova, N.Y.; Sharyshev, A.A.; Kamzolova, S.V.; Finogenova, T.V. Regulation of NAD(+)-dependent isocitrate dehydrogenase in the citrate producing yeast Yarrowia lipolytica (2004), Biochemistry, 69, 1391-1398.
[Inoue 2002] Inoue, H.; Tamura, T.; Ehara, N.; Nishito, A.; Nakayama, Y.; Maekawa, M.; Imada, K.; Tanaka, H.; Inagaki, K. Biochemical and molecular characterization of the NAD(+)-dependent isocitrate dehydrogenase from the chemolithotroph Acidithiobacillus thiooxidans (2002), FEMS Microbiol. Lett., 214, 127-132.
[Imada 2008] Imada, K.; Tamura, T.; Takenaka, R.; Kobayashi, I.; Namba, K.; Inagaki, K. Structure and quantum chemical analysis of NAD+-dependent isocitrate dehydrogenase: hydride transfer and co-factor specificity (2008), Proteins, 70, 63-71.
[Yang 2012] Yang, F.; Zhang, S.; Zhou, Y.J.; Zhu, Z.; Lin, X.; Zhao, Z.K. Characterization of the mitochondrial NAD+-dependent isocitrate dehydrogenase of the oleaginous yeast Rhodosporidium toruloides (2012), Appl. Microbiol. Biotechnol., 94, 1095-1105.
[Wang 2012] Wang, P.; Jin, M.; Zhu, G. Biochemical and molecular characterization of NAD(+)-dependent isocitrate dehydrogenase from the ethanologenic bacterium Zymomonas mobilis (2012), FEMS Microbiol. Lett., 327, 134-141.
[Wu 2015] Wu, M.; Tian, C.; Cheng, H.; Xu, L.; Wang, P.; Zhu, G. A novel type II NAD+-specific isocitrate dehydrogenase from the marine bacterium Congregibacter litoralis KT71 (2015), PLoS ONE, 10, e0125229.
[Wang 2015] Wang, P.; Lv, C.; Zhu, G. Novel type II and monomeric NAD+ specific isocitrate dehydrogenases: phylogenetic affinity, enzymatic characterization, and evolutionary implication (2015), Sci. Rep., 5, 9150.
[Yang 2014] Yang, C.; Fan, J.; Zhuang, Z.; Fang, Y.; Zhang, Y.; Wang, S. The role of NAD+-dependent isocitrate dehydrogenase 3 subunit alpha in AFB1 induced liver lesion (2014), Toxicol. Lett., 224, 371-379.
[Romkina 2017] Romkina, A.; Kiriukhin, M. Biochemical and molecular characterization of the isocitrate dehydrogenase with dual coenzyme specificity from the obligate methylotroph Methylobacillus flagellatus (2017), PLoS ONE, 12, e0176056 .